Pathway figure: EGF signaling pathway to stimulate proliferation of conjunctival goblet cells
Paper: Tear Film Mucins: Front Line Defenders of the Ocular Surface; Comparison with Airway and Gastrointestinal Tract Mucins. Robin R. Hodges, et al. Exp Eye Res. ;117:62-78. PMC4222248, Figure 7
Possible Homo sapiens genes, matched automatically to the figure's text: EGF, SRC, ELK1

Caption: Schematic diagram of EGF signaling pathway to stimulate proliferation of conjunctival goblet cells. PIP2: phosphatidylinositol 4,5-bisphosphate; DAG: diacylglycerol; PKCα: protein kinase Cα; IP3: inositol trisphosphate; ER: endoplasmic reticulum; PLCγ: phospholipase Cγ; PI3K: phosphoinositide 3-kinase; AKT: protein kinase B; EGF: epidermal growth factor; EGFR: epidermal growth factor receptor; Shc: adaptor protein; Grb2: growth factor receptor-bound protein; Sos: a guanine nucleotide exchange factor ; Ras: small GTPase; Raf: mitogen-activated protein kinase kinase kinase; MEK: mitogen-activated protein kinase kinase; MAPK: mitogen-activated protein kinase (also known as extracellular regulated kinase (ERK) 1/2); MEKK-1: mitogen-activated protein kinase kinase kinase 1; MKK7: mitogen-activated protein kinase kinase 7; JNK: c-Jun N-terminal kinase; c-jun: transcription factor; ELK-1: transcription activator.
